Glycerol degradation via glycerol kinase pathway in Escherichia coli (strain K12)

Class: Polyol metabolism

Sub-pathway: sn-glycerol 3-phosphate from glycerol
Step 1 of 1: Glycerol kinase, gene glpK (b3926), UniProt P0A6F3, EC 2.7.1.30
  glycerol + ATP = sn-glycerol 3-phosphate + ADP + H(+) [RHEA:21644] PMID:5335908
  Regulation: Activity of this regulatory enzyme is affected by several metabolites. The non-competitive allosteric inhibition by fructose 1,6-bisphosphate (FBP) causes alterations in the quaternary structure of the enzyme. FBP inhibition requires that the enzyme exists only in a tetrameric state. Salt such as KCl reduces the affinity of the tetrameric form of the enzyme for FBP. Unphosphorylated phosphocarrier protein EIIA-Glc (III-Glc), an integral component of the bacterial phosphotransferase (PTS) system, also inhibits non-competitively and allosterically the activity. Unlike FBP, both the dimer and the tetramer appear to be fully sensitive to enzyme EIIA-Glc inhibition. Zn(+2) greatly enhances the inhibitory potency of EIIA-Glc. Both allosteric regulatory agents are strongly pH dependent, with maximal inhibition occurring at pH 6.5.
  Function: Key enzyme in the regulation of glycerol uptake and metabolism. Catalyzes the phosphorylation of glycerol to yield sn-glycerol 3-phosphate. It also catalyzes the phosphorylation of dihydroxyacetone, L-glyceraldehyde and D-glyceraldehyde. It uses only ATP.
  Evidence for the pathway: by sequence model

Sub-pathway: glycerone phosphate from sn-glycerol 3-phosphate (aerobic route)
Step 1 of 1: Aerobic glycerol-3-phosphate dehydrogenase, gene glpD (b3426), UniProt P13035, EC 1.1.5.3
  a quinone + sn-glycerol 3-phosphate = dihydroxyacetone phosphate + a quinol [RHEA:18977]
  Cofactors: FAD
  Location: Cytoplasm
  Function: Conversion of glycerol 3-phosphate to dihydroxyacetone. Uses molecular oxygen or nitrate as electron acceptor.

Sub-pathway: glycerone phosphate from sn-glycerol 3-phosphate (anaerobic route)
Step 1 of 1: Anaerobic glycerol-3-phosphate dehydrogenase subunit A, gene glpA (b2241), UniProt P0A9C0, EC 1.1.5.3
  a quinone + sn-glycerol 3-phosphate = dihydroxyacetone phosphate + a quinol [RHEA:18977]
  Cofactors: FAD, FMN
  Location: Cell inner membrane; Peripheral membrane protein
Step 1 of 1: Anaerobic glycerol-3-phosphate dehydrogenase subunit B, gene glpB (b2242), UniProt P13033, EC 1.1.5.3
  a quinone + sn-glycerol 3-phosphate = dihydroxyacetone phosphate + a quinol [RHEA:18977]
  Cofactors: FMN
  Location: Cell inner membrane; Peripheral membrane protein
Step 1 of 1: Anaerobic glycerol-3-phosphate dehydrogenase subunit C, gene glpC (b2243), UniProt P0A996
  Location: Cell inner membrane; Peripheral membrane protein
  Function: Electron transfer protein; may also function as the membrane anchor for the GlpAB dimer.
